peramine biosynthesis

1 reaction in ModelSEED biochemistry, ordered through shared intermediates.

1. unnamed reaction (rxn46402): 2 ATP + S-Adenosyl-L-methionine + L-Arginine + 1-Pyrroline-5-carboxylate => H2O + 2 PPi + 2 AMP + S-Adenosyl-homocysteine + 2 H+ + 2-[3-(2-methyl-1-oxopyrrolo[1,2-a]pyrazin-3-yl)propyl]guanidine

Classes: Alkaloid Biosynthesis; Nitrogen-Containing Secondary Compound Biosynthesis; Secondary Metabolite Biosynthesis